CBX1 (chromobox homolog 1)
Signalling relations curated in SPIKE. Organism: Homo sapiens.

- Member of: PML-NB  (complex); HP1-BETA-H3K9me (complex); HP1 (family)
- Upstream: H3 activates (+) CBX1 by physical interaction [Goodarzi 2009, PMID 19442252]
- Upstream: CK2 activates (+) CBX1 by phosphorylation. Phosphorylation of HP1-b on amino acid Thr 51 accompanies mobilization, releasing HP1-b from chromatin by disrupting hydrogen bonds that fold its chromodomain around H3K9me. [Ayoub 2008, PMID 18438399]
- Interacts with: RPL12 (IP) [PMID 16169070]; CBX3 (IP) [PMID 16713569]; UCHL1 (IP) [PMID 16169070]; H3-4 (Y2H) [PMID 18438399]; H3C2 [PMID 16415788]; H3C1 [PMID 11242053]; H2BC15 (Y2H) [PMID 17145710]; RIF1 (Y2H) [PMID 17145710]; CDYL [PMID 16415788]; CHAF1A (IP) [PMID 10549285]; TRIM28 [PMID 10330177, 11336697]; LRIF1 (Y2H) [PMID 16169070]